Reaction: H2O + D-Glycero-D-manno-heptose 1,7-bisphosphate <-> Phosphate + D-Glycero-D-manno-heptose 1-phosphate (SABIO-RK)